# MntR regulon

Organism: Escherichia coli K-12 MG1655
Source: RegulonDB 14.5
Regulator type: transcription factor
Targets: 5 genes (1 activated, 4 repressed, 0 both)
Sequences: binding site in capitals, flanks in lower case

MntR, "Mn2+ transport regulator", the primary sensor and transducer of manganese abundance, is a dual regulator that senses manganese and negatively or positively controls the transcription of different genes involved in manganese homeostasis. This protein belongs to the DtxR family. The members of this family have three domains: an N-terminal domain with a helix-turn-helix motif, which binds to DNA; a central domain for dimerization and metal ion binding; and a C-terminal alpha-spectrin SH3-like domain. However, MntR lacks the SH3-like domain. The 3D structure of apo-MntR has been solved. The protein dimerizes via its C-terminal domain. The N-terminal and C-terminal domains are connected by a long α-helical linker. The N-terminal domain is expected to bind two manganese ions per monomer, in analogy to BsMntR from B. subtilis, which has been crystallized with and without bound manganese. All residues involved in manganese binding in BsMntR ar conserved in MntR MntR does not seem to be autoregulated. Many iron acquisition genes are derepressed in the mntR mutant.

Regulated transcription units and genes:
- dps (promoter dpsp, sigma70): dps, DNA protection during starvation protein
    repressor, site gaatagcggaACACATAGCCGGTGCTATACTTaatctcgtta at -17.5 from the transcription start; weak evidence (a person inferred or reviewed a computer inference of sequence function based on similarity to a consensus sequence.; gene expression analysis). PMID 21239586
- mntP (promoter mntPp, sigma70): mntP, Mn2+ exporter
    activator, site aataagttatGAATTTAGCCAAAGCTATGTTTagtgtatttt at -183.5 from the transcription start; weak evidence (a person inferred or reviewed a computer inference of sequence function based on similarity to a consensus sequence.; gene expression analysis). PMID 21908668
    activator, site tttaataatcAGACATAGCTTAGGCTATATTAcctcttccct at -143.5 from the transcription start; weak evidence (a person inferred or reviewed a computer inference of sequence function based on similarity to a consensus sequence.; gene expression analysis). PMID 21908668
- rybA-mntS (promoter rybAp, sigma70): mntS, small protein MntS; rybA, small RNA RybA
    repressor, site aaaaaattaaCGTTTTAGCAATAGCTATATAAtatagcctgt at -19.5 from the transcription start; weak evidence (a person inferred or reviewed a computer inference of sequence function based on similarity to a consensus sequence.; gene expression analysis; high-throughput dna affinity purification (dap) sequencing). PMID 21908668, 34824476
    repressor, site aatagctataTAATATAGCCTGTGCTATATCTgtatgtaatg at -0.5 from the transcription start; weak evidence (a person inferred or reviewed a computer inference of sequence function based on similarity to a consensus sequence.; gene expression analysis; high-throughput dna affinity purification (dap) sequencing). PMID 21908668, 34824476
- dps (promoter dpsp2, sigma38): dps, DNA protection during starvation protein
    repressor, site gaatagcggaACACATAGCCGGTGCTATACTTaatctcgtta at -17.5 from the transcription start; weak evidence (a person inferred or reviewed a computer inference of sequence function based on similarity to a consensus sequence.; gene expression analysis). PMID 21239586
- mntH (promoter mntHp, sigma70): mntH, Mn(2+):H(+) symporter
    repressor, site gcatagcatgAAACATAGCAAAGGCTATGTTTtagaggcaca at 5.5 from the transcription start; strong evidence (binding of purified proteins; automated inference based on similarity to consensus sequences; gene expression analysis). PMID 11466284, 12029030

Encoded by: mntR
Also called: MntR; YbiQ
Active forms: MntR
Inactive forms: MntR-Mn, MntR-Mn2+
Effectors that activate it: Mn2+
Effectors that inactivate it: Mn2+, MntR-Mn2+
